Menaquinol 8 (cpd15499) in ModelSEED biochemistry

formula C51H74O2, charge 0, mass 718.0; SMILES CC(C)=CCC/C(C)=C/CC/C(C)=C/CC/C(C)=C/CC/C(C)=C/CC/C(C)=C/CC/C(C)=C/CC/C(C)=C/Cc1c(C)c(O)c2ccccc2c1O; InChIKey OIEZRVBFVPGODT-WQWYCSGDSA-N

Synonyms: 2-methyl-3-[(2E,6E,10E,14E,18E,22E,26E)-3,7,11,15,19,23,27,31-octamethyldotriaconta-2,6,10,14,18,22,26,30-octaen-1-yl]naphthalene-1,4-diol; MKH2-8; Reduced menaquinone-8; menaquinol-8; reduced menaquinone-8

MetaCyc REDUCED-MENAQUINONE; ChEBI 61684; BiGG mql8

Formed in:
- S-Adenosyl-L-methionine + 2-Demethylmenaquinol 8 <=> S-Adenosyl-homocysteine + H+ + Menaquinol 8 (rxn08130, EC 2.1.1.163)
- S-Dihydroorotate + Menaquinone 8 <=> Orotate + Menaquinol 8 (rxn08336, EC 1.3.3.1)
- 2 H+ [inside] + periplasmic protein disulfide isomerase I (reduced) [outside] + Menaquinone 8 [inside] <=> periplasmic protein disulfide isomerase I (oxidized) [outside] + Menaquinol 8 [inside] (rxn08367)
- Formate [outside] + 2 H+ [inside] + Menaquinone 8 [inside] <=> CO2 [inside] + H+ [outside] + Menaquinol 8 [inside] (rxn08466, EC 1.2.2.1)
- Glycerol-3-phosphate + Menaquinone 8 <=> Glycerone-phosphate + Menaquinol 8 (rxn08557, EC 1.1.99.5)
- 2 H+ [inside] + H2 [inside] + Menaquinone 8 [inside] => 2 H+ [outside] + Menaquinol 8 [inside] (rxn08735, EC 1.18.99.1)
- L-Lactate + Menaquinone 8 <=> Pyruvate + Menaquinol 8 (rxn08793, EC 1.1.2.3)
- L-Malate + Menaquinone 8 <=> Oxaloacetate + Menaquinol 8 (rxn08901, EC 1.1.99.16)
- NADH + H+ + Menaquinone 8 <=> NAD + Menaquinol 8 (rxn08971, EC 1.6.5.3)
- NADH [inside] + 4 H+ [inside] + Menaquinone 8 [inside] <=> NAD [inside] + 3 H+ [outside] + Menaquinol 8 [inside] (rxn08973, EC 1.6.5.3)
- NADPH + H+ + Menaquinone 8 <=> NADP + Menaquinol 8 (rxn08978, EC 1.6.99.6)
- Formate [inside] + 3 H+ [inside] + Menaquinone 8 [inside] <=> CO2 [inside] + 2 H+ [outside] + Menaquinol 8 [inside] (rxn10115, EC 1.2.2.1)
- NADH [inside] + 3 H+ [inside] + Menaquinone 8 [inside] <=> NAD [inside] + 2 H+ [outside] + Menaquinol 8 [inside] (rxn10123, EC 1.6.5.3)
- S-Adenosyl-L-methionine + H+ + 2-Demethylmenaquinone 8 => S-Adenosyl-homocysteine + Menaquinol 8 (rxn10851)
- Formate [outside] + H+ [outside] + Menaquinone 8 [inside] <=> CO2 [inside] + Menaquinol 8 [inside] (rxn13640, EC 1.2.2.1)
- Formate + H+ + MK-8 <=> CO2 + Menaquinol 8 (rxn27862, EC 1.2.1.2)
- Formate [inside] + 2 H+ [outside] + Menaquinone 8 [outside] <=> CO2 [inside] + H+ [inside] + Menaquinol 8 [outside] (rxn30481)
- L-Lactate + VITAMIN_K_2 <=> Pyruvate + Menaquinol 8 (rxn38846)
- Formate + H+ + Menaquinone 8 <=> CO2 + Menaquinol 8 (rxn49854)
- NADH [inside] + 5 H+ [inside] + Menaquinone 8 [inside] <=> NAD [inside] + 4 H+ [outside] + Menaquinol 8 [inside] (rxn49859)
- ProtoporphyrinogenIX + 3 Menaquinone 8 <=> Protoporphyrin + 3 Menaquinol 8 (rxn49964)
- H2O + Selenite + Menaquinone 8 <=> Selenate + Menaquinol 8 (rxn50333)
Consumed in:
- Iminoaspartate + Menaquinol 8 => L-Aspartate + Menaquinone 8 (rxn08167)
- 0.5 O2 [inside] + 2 H+ [inside] + Menaquinol 8 [inside] => H2O [inside] + 2 H+ [outside] + Menaquinone 8 [inside] (rxn08287)
- DMSO + Menaquinol 8 => H2O + Methyl sulfide + Menaquinone 8 (rxn08354)
- DMSO [inside] + Menaquinol 8 [outside] => H2O [inside] + Methyl sulfide [inside] + Menaquinone 8 [outside] (rxn08355)
- Fumarate + Menaquinol 8 => Succinate + Menaquinone 8 (rxn08527, EC 1.3.99.1)
- Glyoxalate + Menaquinol 8 => Glycolate + Menaquinone 8 (rxn08656)
- H+ [inside] + Nitrate [inside] + Menaquinol 8 [outside] => H2O [inside] + Nitrite [inside] + Menaquinone 8 [outside] (rxn09002, EC 1.7.99.4)
- H+ [outside] + Nitrate [inside] + Menaquinol 8 [inside] => H2O [inside] + Nitrite [inside] + Menaquinone 8 [inside] (rxn09003)
- H+ [inside] + Nitrite [inside] + 3 Menaquinol 8 [outside] => 2 H2O [inside] + NH3 [inside] + 3 Menaquinone 8 [outside] (rxn09019)
- 2 O2 + Menaquinol 8 <=> 2 H+ + 2 O2- + Menaquinone 8 (rxn09220)
- H+ + (CH3)3NO + Menaquinol 8 => H2O + (CH3)3N + Menaquinone 8 (rxn09313)
- H+ [inside] + (CH3)3NO [inside] + Menaquinol 8 [outside] => H2O [inside] + (CH3)3N [inside] + Menaquinone 8 [outside] (rxn09314)
- H+ + Nitrite + 3 Menaquinol 8 => 2 H2O + NH3 + 3 Menaquinone 8 (rxn13648)
- Menaquinol 8 [inside] + Cytochrome-C-ox [inside] <=> 2 H+ [outside] + Menaquinone 8 [inside] + Cytochrome-C-red [inside] (rxn14414)
- Menaquinol 8 [inside] + Cytochrome-bd-ox [inside] <=> 2 H+ [outside] + Menaquinone 8 [inside] + Cytochrome-bd-red [inside] (rxn14420)
- Menaquinol 8 [inside] + Cytochrome-aa-ox [inside] <=> 2 H+ [outside] + Menaquinone 8 [inside] + Cytochrome-aa-red [inside] (rxn14423)
- Menaquinol 8 + Acceptor <=> Menaquinone 8 + Donor-H2 (rxn21443)
- H2S2O3 [inside] + Menaquinol 8 [outside] <=> H+ [inside] + Sulfite [inside] + H2S [inside] + Menaquinone 8 [outside] (rxn30529)
- Trithionate [outside] + Menaquinol 8 [inside] <=> Sulfite [outside] + H2S2O3 [outside] + Menaquinone 8 [inside] (rxn30531)
- Tetrathionate [outside] + Menaquinol 8 [inside] <=> 2 H2S2O3 [outside] + Menaquinone 8 [inside] (rxn30533)
- H+ + Nitrate + Menaquinol 8 => H2O + Nitrite + Menaquinone 8 (rxn49863)
- 3 H+ [inside] + Nitrate [inside] + Menaquinol 8 [inside] => H2O [inside] + 2 H+ [outside] + Nitrite [inside] + Menaquinone 8 [inside] (rxn49865)
- 2 H+ [outside] + Nitrite [outside] + 3 Menaquinol 8 [inside] => 2 H2O [outside] + NH3 [outside] + H+ [inside] + 3 Menaquinone 8 [inside] (rxn49871)